UGT80B1, sterol 3-beta-glucosyltransferase UGT80B1 (Arabidopsis thaliana)
============================================================

Lipid-related gene in the LIPID MAPS Proteome Database (LMP011318). Gene ID 840946. UniProt Q9XIG1.

Synonyms: T10P12.7; T10P12_7; TRANSPARENT TESTA 15; TT15; UGT80B1
Alternate names: sterol 3-beta-glucosyltransferase UGT80B1
EC Number: 2.4.1.173
Summary: Encodes a UDP-glucose:sterol-glucosyltransferase. Mutants produce pale greenish-brown seeds whose dormancy was slightly reduced
Catalytic Activity: UDP-glucose + a sterol = UDP + a sterol 3- beta-D-glucoside.
Disruption Phenotype: Reduced growth rates. Altered embryonic development, seed suberin accumulation, cutin formation in the seed coat and reduced seed size. Lack of flavanoid accumulation in the seed coat (transparent testa phenotype). {ECO:0000269 PubMed:19641030}.
Function: Involved in the biosynthesis of sterol glucosides. Catalyzes the synthesis of steryl glycosides (SGs) and acyl steryl glycosides (ASGs) which are the most abundant sterol derivatives in higher plants. Can act on several sterols like sitosterol, campesterol and stigmasterol. Is required for embryonic development, seed suberin accumulation, cutin formation and flavanoid accumulation in the seed coat. Both UGT80A2 and UGT80B1 are required for the normal production of SGs and ASGs in seeds. {ECO:0000269 PubMed:19641030, ECO:0000269 PubMed:21830156}.
Similarity: Belongs to the glycosyltransferase 28 family. {ECO:0000305}.
Tissue Specificity: Expressed in developing seeds, seedlings, leaves and around the apical tip of cotyledons. In embryo, expressed in the seed coat and cotyledons. {ECO:0000269 PubMed:19641030}.
GO function: sterol 3-beta-glucosyltransferase activity (IMP)
GO process: flavonoid biosynthetic process (IMP); lipid glycosylation (IEA); seed coat development (IMP); seed germination (IMP); sterol biosynthetic process (IEA); sterol metabolic process (IMP)
GO component: vacuolar membrane (IDA); vacuole (IDA)
Domains: Glycosyltransferase family 28, N-terminal domain; UDP-glucuronosyl/UDP-glucosyltransferase